Type: protein
Organism: Homo sapiens

Targets:
[this protein] up-regulates the activity of ATF2 by binding. PMID 8378084
[this protein] up-regulates the activity of [this protein] by binding. PMID 8378084
[this protein] up-regulates the activity of JUN by binding. PMID 8440710, PMID 8378084
[this protein] increases the expression of ATP6V0E1 by transcriptional regulation (indirect). PMID 21132541
[this protein] increases the expression of CFB by transcriptional regulation (indirect). PMID 21132541
[this protein] increases the expression of DGKG by transcriptional regulation (indirect). PMID 21132541
[this protein] increases the expression of MAPKAPK3 by transcriptional regulation (indirect). PMID 21132541
[this protein] increases the expression of MX1 by transcriptional regulation (indirect). PMID 21132541
[this protein] increases the expression of TGFBR3 by transcriptional regulation (indirect). PMID 21132541
[this protein] represses the expression of DGKG by transcriptional regulation (indirect). PMID 21132541
[this protein] represses the expression of LGALS3BP by transcriptional regulation (indirect). PMID 21132541
[this protein] represses the expression of LY96 by transcriptional regulation (indirect). PMID 21132541
[this protein] represses the expression of RASGRP3 by transcriptional regulation (indirect). PMID 21132541
[this protein] represses the expression of RDX by transcriptional regulation (indirect). PMID 21132541
[this protein] represses the expression of STAT1 by transcriptional regulation (indirect). PMID 21132541
[this protein] represses the expression of TNFRSF11B by transcriptional regulation (indirect). PMID 21132541

Regulator: CREB5
Identifier: Q02930
Protein name: Cyclic AMP-responsive element-binding protein 5